# hsa-miR-203a-3p

Organism: Homo sapiens
Source: miRTarBase
Content: experimentally tested microRNA to target interactions; genes are those of the organism named

Repressed targets with strong evidence (67):
- HOXD3 (homeobox D3): ChIP-seq, Immunofluorescence, Immunohistochemistry, Luciferase reporter assay, qRT-PCR, Western blot; PMID 27244890
- KIF2A (kinesin family member 2A): Luciferase reporter assay; PMID 23884313
- TP63 (tumor protein p63): Luciferase reporter assay (site AACUAAAUUUCA, UCCUUGAUUUCA); qRT-PCR, Western blot, Luciferase reporter assay (site AUGUUAAAGAGAAUGAGUCCUUGAUUUCAAGUUUUGUUGUA); Western blot; PMID 18311128, 18483491, 24247238
- WIF1 (Wnt inhibitory factor 1): qRT-PCR, Luciferase reporter assay, Western blot; PMID 25486432
- TCF4 (transcription factor 4): Luciferase reporter assay, qRT-PCR, Western blot (site UGGUUUUGCCAUACUCAUUUCAA, UUCUGACACUUGUUUCAUUUCAU); PMID 26493444
- KIF5B (kinesin family member 5B): Luciferase reporter assay; PMID 23884313
- EYA4 (EYA transcriptional coactivator and phosphatase 4): Immunofluorescence, In situ hybridization, Luciferase reporter assay, Northern blot, qRT-PCR, Western blot (site AGAUCCAUUUUUUAUAUUUCAAG); PMID 20827281
- BANF1 (barrier to autointegration nuclear assembly factor 1): Luciferase reporter assay, qRT-PCR, Western blot; PMID 25658920
- CASK (calcium/calmodulin dependent serine protein kinase): Luciferase reporter assay, qRT-PCR, Western blot (site AAUUGCUGGUUUCACCAUUUCAG, AAUUGCUGGUUUCACAGCGCUCG); PMID 25373785
- CDK6 (cyclin dependent kinase 6): Luciferase reporter assay, qRT-PCR, Western blot; Immunoprecipitaion, qRT-PCR, Western blot; PMID 19843643, 23462723
- JUN (Jun proto-oncogene, AP-1 transcription factor subunit): Immunoblot, Immunohistochemistry, In situ hybridization, Luciferase reporter assay, qRT-PCR; PMID 23552555
- STAT1 (signal transducer and activator of transcription 1): Immunoblot, Luciferase reporter assay, Microarray, qRT-PCR; PMID 27705947
- VEGFA (vascular endothelial growth factor A): Immunohistochemistry, Luciferase reporter assay, qRT-PCR, Western blot; PMID 23867971
- RUNX2 (RUNX family transcription factor 2): Immunoblot, In situ hybridization, Luciferase reporter assay, qRT-PCR, Western blot (site UGUGUUUGAUUUGUGAUUUCAAG); Luciferase reporter assay, qRT-PCR, Western blot; PMID 21159887, 25634212
- ABCE1 (ATP binding cassette subfamily E member 1): Luciferase reporter assay, qRT-PCR, Western blot; PMID 19843643
- TNF (tumor necrosis factor): Luciferase reporter assay; PMID 22917968
- EDNRA (endothelin receptor type A): Immunofluorescence, In situ hybridization, Luciferase reporter assay, Northern blot, qRT-PCR, Western blot (site CUCCCACACAUUGUCACCAUUUCAA); PMID 20827281
- ABL1 (ABL proto-oncogene 1, non-receptor tyrosine kinase): Luciferase reporter assay (site CTGAGTTCTTGAAGCATTTCA); Immunoprecipitaion, qRT-PCR, Western blot; qRT-PCR, Western blot; Luciferase reporter assay, Other, Immunoprecipitaion, qRT-PCR, Western blot; PMID 18538733, 23462723, 23968727, 20029422
- MYD88 (MYD88 innate immune signal transduction adaptor): Luciferase reporter assay, qRT-PCR, Western blot (site ugcacGGUCUCAUGGGGCAUUUCAc, ugcacGGUCUCAUGGGGTTGCGCGc); PMID 23522925
- MET (MET proto-oncogene, receptor tyrosine kinase): Immunofluorescence, Luciferase reporter assay, qRT-PCR, Western blotting; PMID 34147083
- CREB1 (cAMP responsive element binding protein 1): Luciferase reporter assay, qRT-PCR (site CATTTTATTTTCTAAACATTTCT, CATTTTATTTCTAATCTTATGT); PMID 21707582
- TBK1 (TANK binding kinase 1): Luciferase reporter assay, qRT-PCR, Western blot; PMID 26584294
- SOCS6 (suppressor of cytokine signaling 6): Luciferase reporter assay; PMID 22917968
- ASAP1 (ArfGAP with SH3 domain, ankyrin repeat and PH domain 1): Immunohistochemistry, qRT-PCR, Western blot; PMID 24682952
- E2F1 (E2F transcription factor 1): Immunoblot, In situ hybridization, Luciferase reporter assay, qRT-PCR, Western blot; PMID 21159887
- ZEB2 (zinc finger E-box binding homeobox 2): Immunoblot, In situ hybridization, Luciferase reporter assay, qRT-PCR, Western blot (site UUUUAGGUCAAAUAACAUUUUAU); PMID 21159887
- SMAD4 (SMAD family member 4): Immunoblot, In situ hybridization, Luciferase reporter assay, qRT-PCR, Western blot (site UAUAAUCUGAAGAUAUAUUUCAC); PMID 21159887
- E2F3 (E2F transcription factor 3): Luciferase reporter assay (site AAUCUUCCUUAAUAGCAUUUCAA); PMID 22354972
- MAP3K1 (mitogen-activated protein kinase kinase kinase 1): Luciferase reporter assay, Western blotting (site UUUCAAUUAUUCUUCCAUUUCAU); PMID 35524422
- TYMS (thymidylate synthetase): qRT-PCR, Luciferase reporter assay, Western blot (site CAUUUCA); PMID 25482885
- SHC1 (SHC adaptor protein 1): Luciferase reporter assay, Western blotting, Immunofluorescence, qRT-PCR (site AAGGGGUCUGUAUAUACAUUUCA); PMID 32781430
- RAB22A (RAB22A, member RAS oncogene family): Luciferase reporter assay, qRT-PCR, Western blot; PMID 26382657
- CDH1 (cadherin 1): qRT-PCR, Western blot; PMID 28269747
- SRC (SRC proto-oncogene, non-receptor tyrosine kinase): Immunoprecipitaion, qRT-PCR, Western blot; Luciferase reporter assay, qRT-PCR, Western blot (site CAUUUCA); PMID 23462723, 23790975
- RAN (RAN, member RAS oncogene family): Immunohistochemistry, Luciferase reporter assay, qRT-PCR, Western blot (site UCAGAAUAAAGUUGUAUUUCAAA); Luciferase reporter assay (site UCAGAAUAAAGUUGUAUUUCAA); GFP reporter assay, Luciferase reporter assay, qRT-PCR, Western blot (site UCAGAAUAAAGUUGUAUUUCAA, UCAGAAUAAAGUUGUAUUCGCA); PMID 23190607, 24154605, 24001611
- BIRC5 (baculoviral IAP repeat containing 5): Luciferase reporter assay (site GAUCACCGGAUUUGUAAAGUG, GAUCACCAGGAUUUCAUUUCAG); Western blot (site AAAUAAAAAGCCUGUCAUUUCAA); Luciferase reporter assay, qRT-PCR, Western blot (site AAAUAAAAAGCCUGUCAUUUCAA); Flow, Luciferase reporter assay, qRT-PCR, Western blot; Luciferase reporter assay (site CAUUUCA, CAGCGCA); PMID 22306317, 22886454, 22713668, 23073851, 26847520
- BCL2L2 (BCL2 like 2): Luciferase reporter assay, qRT-PCR, Western blot (site CCCAAUUUUUAAAUCCAUUUCAU); Immunoblot, Immunoprecipitaion, Luciferase reporter assay, qRT-PCR (site GAUCACCAGGAUUUGUAAAGUG); Luciferase reporter assay, qRT-PCR, Western blot (site ugccuugagaUGACCAUUUCAg); Luciferase reporter assay, qRT-PCR, Western blot (site ccaauuuuuaaauvvauuuvau, aauaaaaaagccugucuuaugaa); PMID 21205209, 24219989, 27142767, 26599571
- DLX5 (distal-less homeobox 5): Immunoblot, In situ hybridization, Luciferase reporter assay, qRT-PCR, Western blot (site GCAUGUAAGUUAUUGCAUUUCAA); Luciferase reporter assay, qRT-PCR, Western blot (site CAUUUCA); PMID 21159887, 28025541
- NR2C2 (nuclear receptor subfamily 2 group C member 2): Luciferase reporter assay, qRT-PCR, Western blot; PMID 26617776
- LIFR (LIF receptor subunit alpha): Luciferase reporter assay, Western blot; PMID 24247238
- CBLL1 (Cbl proto-oncogene like 1): qRT-PCR, Western blot (site UUGACCUUAAGAUUGAUUUCAAG, GUGUAAAAGGAUUAAAUUUCAAU); PMID 23285092
- PIK3CA (phosphatidylinositol-4,5-bisphosphate 3-kinase catalytic subunit alpha): Luciferase reporter assay, qRT-PCR, Western blot; Luciferase reporter assay, qRT-PCR, Western blot (site CAUUUCA, AAUAUAA); PMID 24996183, 26617776
- TJP2 (tight junction protein 2): qRT-PCR, Western blot; PMID 22101077
- RAP1A (RAP1A, member of RAS oncogene family): Luciferase reporter assay, Microarray, qRT-PCR, Western blot; PMID 27780730
- SNAI2 (snail family transcriptional repressor 2): Luciferase reporter assay; Luciferase reporter assay, qRT-PCR, Western blot (site 5'ACAUUGCUGCCAAAUCAUUUCAA3'); Luciferase reporter assay (site ACAUUGCUGCCAAAUCAUUUCAA, ACAUUGCUGCCAAAUCUAAAGAA); qRT-PCR, Western blot; PMID 23354685, 26194864, 25871397, 28269747
- MMP10 (matrix metallopeptidase 10): Immunoblot, In situ hybridization, Luciferase reporter assay, qRT-PCR, Western blot; PMID 21159887
- BMI1 (BMI1 proto-oncogene, polycomb ring finger): Immunoblot, In situ hybridization, Luciferase reporter assay, qRT-PCR, Western blot; Luciferase reporter assay, Microarray, qRT-PCR, Western blot (site AAAAUUGUAGCUAAACAUUUCAU, AAAAUUGUAGUAUUUGUAAAGUU); Luciferase reporter assay, qRT-PCR, Western blot; Luciferase reporter assay, qRT-PCR, Immunocytochemistry, Western blot (site CAUUUCA); Luciferase reporter assay (site CUAAACAUUUCA, CUUUUGCUUUCA); PMID 21159887, 21840484, 24219349, 25475727, 26847520
- FGF2 (fibroblast growth factor 2): Luciferase reporter assay, qRT-PCR, Western blot; PMID 25890121
- LASP1 (LIM and SH3 protein 1): qRT-PCR, Western blot; Luciferase reporter assay, qRT-PCR, Western blot (site UUGCCUCUGUCCAAA---CAUUUCAU); PMID 22940702, 22713668
- SOCS3 (suppressor of cytokine signaling 3): Immunohistochemistry, In situ hybridization, Microarray, Western blot (site aaaagaaacauuucaguaauuu); Luciferase reporter assay, qRT-PCR, Western blot (site UAUUCAGAAAAGAAACAUUUCAG); Immunohistochemistry, In situ hybridization, Microarray, Western blot, Luciferase reporter assay, qRT-PCR, Other, ELISA; PMID 17622355, 22207897, 18419608
- SMAD9 (SMAD family member 9): Microarray, luciferasereporterassay, westernblotting, qrt-pcr; PMID 31788111
- UVRAG (UV radiation resistance associated): Immunoblot, Luciferase reporter assay, qRT-PCR; Other, Immunoblot, Luciferase reporter assay, qRT-PCR; PMID 22421148, 18311128
- CAV1 (caveolin 1): Immunoblot, Luciferase reporter assay, qRT-PCR; PMID 22421148
- IFIT1 (interferon induced protein with tetratricopeptide repeats 1): Next Generation Sequencing (NGS), qRT-PCR, Western blot (site UAUCAGCCACUUUCACAUUUCAUUUCAU); PMID 23785202
- IGFBP5 (insulin like growth factor binding protein 5): Luciferase reporter assay, Microarray, qRT-PCR (site GUGAAAUGUUUAGGACCACUAG); PMID 34696757
- ZNF148 (zinc finger protein 148): Luciferase reporter assay; PMID 22354972
- GDAP1 (ganglioside induced differentiation associated protein 1): Immunofluorescence, In situ hybridization, Luciferase reporter assay, Northern blot, qRT-PCR (site UUGAUGCUGUAAUUCCAUUCAU); PMID 20827281
- PLD2 (phospholipase D2): Luciferase reporter assay, qRT-PCR, Western blot; Immunofluorescence, Luciferase reporter assay, Western blot (site UAUCCGUUCAAUAAGCAUUUCAU); PMID 24270883, 26787840
- IL24 (interleukin 24): Luciferase reporter assay; PMID 22917968
- SNAI1 (snail family transcriptional repressor 1): ChIP-seq, Immunofluorescence, Luciferase reporter assay, Microarray, qRT-PCR, Western blot (site CAUUGCUGCCAAAUCAUUUCAA); PMID 23447531
- IRS1 (insulin receptor substrate 1): Luciferase reporter assay, qRT-PCR, Western blotting; PMID 33109107
- AKT2 (AKT serine/threonine kinase 2): Northern blot, qRT-PCR, Western blot (site CAUCCCUGGCCCGAGCAUUUCAU); PMID 21354697
- LIN28B (lin-28 RNA binding posttranscriptional regulator B): Luciferase reporter assay, qRT-PCR, Western blot (site AUUUCA); PMID 28218277
- DKK2 (dickkopf Wnt signaling pathway inhibitor 2): Luciferase reporter assay, Western blotting (site GAACAUUUCAAUCAAACAUUUCC); PMID 31489578
- ATM (ATM serine/threonine kinase): qRT-PCR, Western blot; Immunohistochemistry, Luciferase reporter assay, qRT-PCR, Western blot (site CAGAAUAUUACUUUGCAUUUCAA, CAGAAUAUUACUUUGCACGCCGA); PMID 24145123, 27542403
- RAPH1 (Ras association (RalGDS/AF-6) and pleckstrin homology domains 1): Immunohistochemistry, Luciferase reporter assay, qRT-PCR, Western blot (site GCAUAAAUGUAUGCUCAUUUCAU); PMID 23190607
- FOS (Fos proto-oncogene, AP-1 transcription factor subunit): Luciferase reporter assay, Microarray, qRT-PCR, Western blotting (site UUAUUGUUCCAAGACAUUGUCAA); PMID 32454462

Tested and not found to be a functional target (1):
- PPM1D (protein phosphatase, Mg2+/Mn2+ dependent 1D): Immunoblot, Luciferase reporter assay; PMID 20668064

Weak evidence from ELISA, qRT-PCR, PMID 21279994 (2):
IL6, MMP1

Weak evidence from HITS-CLIP, PMID 19536157 (4):
- CLPTM1L (CLPTM1 like)
- SH3GLB1 (SH3 domain containing GRB2 like, endophilin B1)
- SRGAP1 (SLIT-ROBO Rho GTPase activating protein 1)
- SYK (spleen associated tyrosine kinase)

Weak evidence from HITS-CLIP, PMID 21572407 (3):
EXOC2, MARCHF3, SLC45A4

Weak evidence from HITS-CLIP, PMID 23313552 (6):
- BTG1 (BTG anti-proliferation factor 1)
- FLYWCH2 (FLYWCH family member 2)
- HEXIM1 (HEXIM P-TEFb complex subunit 1)
- PM20D2 (peptidase M20 domain containing 2)
- SMAD2 (SMAD family member 2)
- TOP2A (DNA topoisomerase II alpha)

Weak evidence from HITS-CLIP, PMID 23824327 (19):
CADM2, CCR5, DAZAP2, DNTTIP2, GINS4, GPR156, GSTO2, HEPHL1, IGF1R, KIF13A, MCTP1, NKX2-1, NSD3, SCO1, SEC63, SMCHD1, SPATA13, TASOR, TOR1AIP2

Weak evidence from HITS-CLIP, PMID 27418678 (1):
- GSK3B (glycogen synthase kinase 3 beta)

Weak evidence from HITS-CLIP, PMID 28735896 (1):
REG3A

Weak evidence from Immunoblot, qRT-PCR, PMID 26132195 (1):
- FZD2 (frizzled class receptor 2)

Weak evidence from Microarray, PMID 23807165 (8):
- BCL7A (BAF chromatin remodeling complex subunit BCL7A)
- MAP3K13 (mitogen-activated protein kinase kinase kinase 13)
- JMY (junction mediating and regulatory protein, p53 cofactor)
- ZEB1 (zinc finger E-box binding homeobox 1)
- BCL11B (BCL11 transcription factor B)
- FOXK1 (forkhead box K1)
- RASAL2 (RAS protein activator like 2)
- NFYA (nuclear transcription factor Y subunit alpha)

Weak evidence from Microarray, qRT-PCR, PMID 22815788 (1):
ALOX15

Weak evidence from PAR-CLIP, PMID 20371350 (20):
ANP32A, ARID1A, ARPP19, CELF2, CEP43, HNRNPDL, KCNJ2, KLHL15, LCLAT1, MBNL1, NAA30, NUCLEOLIN, NUP50, PARK7, PIM3, SON, THRAP3, TRIM71, ZNF268, ZWINT

Weak evidence from PAR-CLIP, PMID 21572407 (38):
BOLA3, CDC42SE2, CNNM4, COXFA4L3, DDX3Y, EGLN1, EXT1, FBXL3, FMNL2, FYCO1, GAS1, GATA6, HNRNPR, IPMK, KIAA0408, KLHL28, LCOR, MAFK, NETO2, NR2F2, PDCD10, PPP1CB, PRICKLE2, PRKACB, RAB5IF,
RLIM, RNF141, SERTAD3, SLAIN2, SNX4, SPATA18, SYNM, SZRD1, TMEM97, TRIM4, UBXN2A, ZNF200, ZNF367

Weak evidence from PAR-CLIP, PMID 22012620 (8):
NPPC FOXN3 SEMA3D CCSAP DLC1 SERINC1 FRK HOMEZ

Weak evidence from PAR-CLIP, PMID 22100165 (58):
GXYLT2, UFL1, CIT, TBCEL, CUL3, CNNM3, SIX1, GLIS3, MSI2, LOH12CR2, ENAH, ARHGEF28, LINC00598, STOM, PEAR1, NCALD, ZNF704, OIT3, MRO, TMEM70, GREM1, RMND5A, PIP5K1A, TRIML2, IL7,
CERKL, HOXA1, HTR2A, POLR1B, RASA2, BMPR1A, ZBED3, PDE7A, KIF1C, SMURF2, PRAMEF7, PRAMEF8, GABRB1, TRNT1, CYP20A1, CLOCK, TSC22D2, CXXC4, ZNF654, SLC44A1, ROCK2, ASPA, WDR77, MCM9, MAPK9,
NCOA4, HELZ, NUDCD1, CDKL2, TUT4, MIDN, RGS17, ZMYM2

Weak evidence from PAR-CLIP, PMID 22291592 (11):
ACVR2B, ZUP1, PAX6, G6PC1, IPO7, DGAT2, LINC03040, CDH7, PRR14L, SLC23A1, PCGF6

Weak evidence from PAR-CLIP, PMID 23446348 (19):
ARID3B COX20 CPEB4 DNAAF2 DUSP5 DYNLT1 EN2 FBXL5 GLRX2 GPCPD1 MTPN NARS1 PARD6B PI4K2B PRNP PSAT1 RAP2B SH3BP4 ZNF451

Weak evidence from PAR-CLIP, PMID 23592263 (27):
- OSBP (oxysterol binding protein)
- FOXK2 (forkhead box K2)
- FBXW7 (F-box and WD repeat domain containing 7)
- LCE1A (late cornified envelope 1A)
- CAND1 (cullin associated and neddylation dissociated 1)
- TSR1 (TSR1 ribosome maturation factor)
- CALR (calreticulin)
- RGL2 (ral guanine nucleotide dissociation stimulator like 2)
- LDHA (lactate dehydrogenase A)
- GXYLT1 (glucoside xylosyltransferase 1)
- MXRA7 (matrix remodeling associated 7)
- TMPPE (transmembrane protein with metallophosphoesterase domain)
- NUFIP2 (nuclear FMR1 interacting protein 2)
- RNF41 (ring finger protein 41)
- DYRK3 (dual specificity tyrosine phosphorylation regulated kinase 3)
- VGLL4 (vestigial like family member 4)
- DHX33 (DEAH-box helicase 33)
- SLC39A9 (solute carrier family 39 member 9)
- TRPS1 (transcriptional repressor GATA binding 1)
- ZNF24 (zinc finger protein 24)
- ZNF652 (zinc finger protein 652)
- GNAS (GNAS complex locus)
- ANKRD13B (ankyrin repeat domain 13B)
- RAPGEF1 (Rap guanine nucleotide exchange factor 1)
- TRMT5 (tRNA methyltransferase 5)
- HECTD1 (HECT domain E3 ubiquitin protein ligase 1)
- ARID2 (AT-rich interaction domain 2)

Weak evidence from PAR-CLIP, PMID 23708386 (1):
- VPS26C (VPS26 endosomal protein sorting factor C)

Weak evidence from PAR-CLIP, PMID 24398324 (6):
DNAJB6, MAPK8, SLC12A5, SOD2, SUMO1, TPD52L1

Weak evidence from PAR-CLIP, PMID 26701625 (4):
- CIAO1 (cytosolic iron-sulfur assembly component 1)
- GET3 (guided entry of tail-anchored proteins factor 3, ATPase)
- SATB2 (SATB homeobox 2)
- STMP1 (short transmembrane mitochondrial protein 1)

Weak evidence from PAR-CLIP, PMID 27292025 (5):
- PLAGL2 (PLAG1 like zinc finger 2)
- NEK3 (NIMA related kinase 3)
- TNFRSF9 (TNF receptor superfamily member 9)
- POLI (DNA polymerase iota)
- MCFD2 (multiple coagulation factor deficiency 2, ER cargo receptor complex subunit)

Weak evidence from qRT-PCR, PMID 24040137 (1):
PRKCA

Weak evidence from qRT-PCR, PMID 26136151 (1):
KHDRBS1

Weak evidence from qRT-PCR, PMID 26304234 (1):
- CXCL8 (C-X-C motif chemokine ligand 8)
